Biotin biosynthesis in Gillisella ampelina (strain ATCC BAA-846 / DSM 112012 / S4) (Agrobacterium vitis)

Class: Cofactor biosynthesis

Sub-pathway: biotin from 7,8-diaminononanoate
Step 2 of 2: Biotin synthase, gene bioB (Avi_3108), UniProt B9JYY6, EC 2.8.1.6
  (4R,5S)-dethiobiotin + (sulfur carrier)-SH + 2 reduced [2Fe-2S]-[ferredoxin] + 2 S-adenosyl-L-methionine = (sulfur carrier)-H + biotin + 2 5'-deoxyadenosine + 2 L-methionine + 2 oxidized [2Fe-2S]-[ferredoxin] [RHEA:22060]
  Cofactors: [4Fe-4S] cluster, [2Fe-2S] cluster
  Function: Catalyzes the conversion of dethiobiotin (DTB) to biotin by the insertion of a sulfur atom into dethiobiotin via a radical-based mechanism.
  Evidence for the pathway: by sequence model
